bile acid 7α-dehydroxylation

Organisms with evidence: [Clostridium] scindens, [Clostridium] scindens ATCC 35704, Eggerthella lenta DSM 2243, Homo sapiens, Eggerthella sp. CAG:298
Source: MetaCyc
The source copy stores no step order; order and directions below are inferred from shared metabolites.

Reactions in order:
1. ATP + chenodeoxycholate + coenzyme A => AMP + diphosphate + chenodeoxycholoyl-CoA (EC 6.2.1.7; RXN-17398)
   enzyme: chenodeoxycholate-CoA ligase [Clostridium scindens], encoded by baiB (P19409); cofactors: Mg2+; inhibited by diphosphate
2. chenodeoxycholoyl-CoA + NAD+ => 3-oxochenodeoxycholoyl-CoA + NADH + H+ (EC 1.1.1.395; RXN-17399)
   enzyme: chenodeoxycholoyl-CoA 3-dehydrogenase [Clostridium scindens], encoded by baiA2 (P19337), baiA3 (P07914)
3. 3-oxochenodeoxycholoyl-CoA + NAD+ => 7α-hydroxy-3-oxochol-4-en-24-oyl-CoA + NADH + H+ (EC 1.3.1.115; RXN-17400)
   enzyme: 7α-hydroxy-3-oxochol-4-en-24-oyl-CoA dehydrogenase [Clostridium scindens], encoded by baiCD (P19410)
4. 7α-hydroxy-3-oxochol-4-en-24-oyl-CoA + cholate => 7alpha-hydroxy-3-oxochol-4-enoate + choloyl-CoA (EC 2.8.3.25; RXN-21338)
   enzyme: bile acid coenzyme A transferase [[Clostridium] scindens ATCC 35704], encoded by baiF
5. 7alpha-hydroxy-3-oxochol-4-enoate => 3-oxochol-4,6-dienoate + H2O (EC 4.2.1.106; RXN-21339)
   enzyme: 7alpha-hydroxy-3-oxochol-4-enoate dehydratase [Clostridium scindens], encoded by baiE (P19412)
6. 3-oxochol-4,6-dienoate + NADH + H+ => 3-oxochol-4-en-24-oate + NAD+ (EC 1.3.1.114; RXN-21340)
   enzyme: 3-oxochol-4,6-dienoate 6-reductase [Clostridium scindens], encoded by baiN (CLOSCI_00523)
7. 3-oxochol-4-en-24-oate + NADH + H+ => 3-dehydrolithocholate + NAD+ (EC 1.3.1.114; RXN-21341)
   enzyme: 3-oxochol-4-enoate 4-reductase [Clostridium scindens], encoded by baiN (CLOSCI_00523)
8. 3-dehydrolithocholate + NADH + H+ <=> lithocholate + NAD+ (EC 1.1.1.52; 1.1.1.52-RXN)
   enzyme: lithocholate 3α-dehydrogenase [Eggerthella lenta DSM 2243], encoded by Elen_0690
   enzyme: 3-dehydrolithocholate reductase [[Clostridium] scindens ATCC 35704], encoded by baiO (B0NAQ3)
9. ATP + cholate + coenzyme A => AMP + diphosphate + choloyl-CoA (EC 6.2.1.7; CHOLATE--COA-LIGASE-RXN)
   enzyme: very long-chain acyl-CoA synthetase [Homo sapiens], encoded by SLC27A2 (O14975); located in peroxisomal membrane, endoplasmic reticulum, peroxisomal lumen
   enzyme: cholate-CoA ligase [Clostridium scindens], encoded by baiB (P19409); cofactors: Mg2+; inhibited by diphosphate
10. choloyl-CoA + NAD+ => 3-oxocholoyl-CoA + NADH + H+ (EC 1.1.1.395; BAIAEUBSP-RXN)
   enzyme: choloyl-CoA 3-dehydrogenase [Clostridium scindens], encoded by baiA3 (P07914), baiA2 (P19337)
   enzyme: retinol dehydrogenase 9 [Homo sapiens], encoded by DHRS9 (UNQ835/PRO1773)
   enzyme: 3α hydroxysteroid dehydrogenase III [Homo sapiens], encoded by AKR1C2 (P52895)
   follows step 12, 4
11. 3-oxocholoyl-CoA + NAD+ => 7α,12α-dihydroxy-3-oxochol-4-en-24-oyl-CoA + NADH + H+ (EC 1.3.1.115; BAI3OXO-OXRED-RXN)
   enzyme: 3-oxo-choloyl-CoA dehydrogenase [Clostridium scindens], encoded by baiCD (P19410)
12. 7α,12α-dihydroxy-3-oxochol-4-en-24-oyl-CoA + cholate => 7-α,12-α-dihydroxy-3-oxochol-4-enoate + choloyl-CoA (EC 2.8.3.25; RXN-21335)
   enzyme: bile acid coenzyme A transferase [[Clostridium] scindens ATCC 35704], encoded by baiF
13. 7-α,12-α-dihydroxy-3-oxochol-4-enoate => 12-α-hydroxy-3 oxochola-4,6-dienoate + H2O (EC 4.2.1.106; RXN-21336)
   enzyme: 7alpha,12alpha-dihydroxy-3-oxochol-4-enoate dehydratase [Clostridium scindens], encoded by baiE (P19412)
14. 12-α-hydroxy-3 oxochola-4,6-dienoate + NADH + H+ => 12-α-hydroxy-3 oxochol-4-enoate + NAD+ (EC 1.3.1.114; RXN-19429)
   enzyme: 12-alpha-hydroxy-3 oxochola-4,6-dienoate 6-reductase [Clostridium scindens], encoded by baiN (CLOSCI_00523)
15. 12-α-hydroxy-3 oxochol-4-enoate + NADH + H+ => 3-dehydrodeoxycholate + NAD+ (EC 1.3.1.114; RXN-19428)
   enzyme: 12-alpha-hydroxy-3 oxochol-4-enoate 4-reductase [Clostridium scindens], encoded by baiN (CLOSCI_00523)
16. 3-dehydrodeoxycholate + NADH + H+ <=> deoxycholate + NAD+ (EC 1.1.1.52; RXN-17396)
   enzyme: deoxycholate 3α-dehydrogenase [Eggerthella lenta DSM 2243], encoded by Elen_0690
   enzyme: 3-dehydrodeoxycholate reductase [[Clostridium] scindens ATCC 35704], encoded by baiO (B0NAQ3)
   enzyme: 3-dehydrodeoxycholate reductase [Eggerthella sp. CAG:298], encoded by BN592_00769 (R7B6R4)

Genes (13): baiB, baiA2, baiA3, baiCD, baiF, baiE, baiN, Elen_0690, baiO, SLC27A2, DHRS9, AKR1C2, BN592_00769

Identifier: PWY-7754
Synonyms: bile acid 7α-dehydroxylation; secondary bile acid biosynthesis; bile acids degradation
Pathway class: Bile Acid Degradation
Expected taxonomic range: Bacteria
